OptFlux repository model iAL1006: Pyruvate metabolism
Organism: an organism that the file does not name
24 reactions and 38 genes.

- NAD(+)_C21H27N7O14P2 + H2O_H2O + lactaldehyde_C3H6O2 => NADH_C21H29N7O14P2 + (R)-lactate_C3H6O3 in the mitochondria. (S)-lactaldehyde:NAD+ oxidoreductase (EC 1.2.1.3), encoded by ((Pc06g00180 or Pc14g01040) or Pc14g01080) or Pc22g24860.
- 2 ferricytochrome c_C42H44FeN8O8S2R4 + (R)-lactate_C3H6O3 => 2 ferrocytochrome c_C42H44FeN8O8S2R4 + pyruvate_C3H4O3 in the mitochondria. (R)-lactate:ferricytochrome-c 2-oxidoreductase (EC 1.1.2.4), encoded by Pc21g11530.
- NADP(+)_C21H28N7O17P3 + (S)-malate_C4H6O5 => NADPH_C21H30N7O17P3 + pyruvate_C3H4O3 + CO2_CO2 in the mitochondria. (S)-malate:NADP+ oxidoreductase(oxaloacetate-decarboxylating) (EC 1.1.1.40), encoded by Pc13g04510.
- H2O_H2O + acetyl-CoA_C23H38N7O17P3S => coenzyme A_C21H36N7O16P3S + acetate_C2H4O2 in the mitochondria. acetyl-CoA hydrolase (EC 3.1.2.1), encoded by Pc12g03130.
- H2O_H2O + acetyl-CoA_C23H38N7O17P3S => coenzyme A_C21H36N7O16P3S + acetate_C2H4O2 in the cytosol. acetyl-CoA hydrolase (EC 3.1.2.1), encoded by Pc12g03130.
- ATP_C10H16N5O13P3 + acetate_C2H4O2 => acetyl phosphate_C2H5O5P + ADP_C10H15N5O10P2 in the cytosol. ATP:acetate phosphotransferase (EC 2.7.2.1), encoded by Pc18g00650.
- NAD(+)_C21H27N7O14P2 + H2O_H2O + acetaldehyde_C2H4O => NADH_C21H29N7O14P2 + acetate_C2H4O2 in the mitochondria. acetaldehyde:NAD+ oxidoreductase (EC 1.2.1.3), encoded by ((Pc06g00180 or Pc14g01040) or Pc14g01080) or Pc22g24860.
- (R)-S-lactoylglutathione_C13H21N3O8S <=> methylglyoxal_C3H4O2 + glutathione_C10H17N3O6S in the cytosol. (R)-S-lactoylglutathione methylglyoxal-lyase (isomerizing) (EC 4.4.1.5), encoded by Pc12g09820.
- methylglyoxal_C3H4O2 + NADPH_C21H30N7O17P3 => lactaldehyde_C3H6O2 + NADP(+)_C21H28N7O17P3 in the cytosol. lactaldehyde:NADP+ oxidoreductase (EC 1.1.1.283), encoded by Pc21g20670 or Pc22g20490.
- H2O_H2O + lactaldehyde_C3H6O2 + NAD(+)_C21H27N7O14P2 => NADH_C21H29N7O14P2 + (R)-lactate_C3H6O3 in the cytosol. (S)-lactaldehyde:NAD+ oxidoreductase (EC 1.2.1.3), encoded by (((((Pc06g00180 or Pc12g13660) or Pc14g01040) or Pc14g01080) or Pc16g05830) or Pc20g02350) or Pc21g22810.
- pyruvate_C3H4O3 + NADH_C21H29N7O14P2 <=> (R)-lactate_C3H6O3 + NAD(+)_C21H27N7O14P2 in the cytosol. (R)-lactate:NAD+ oxidoreductase (EC 1.1.1.28), encoded by Pc21g23650.
- H2O_H2O + NAD(+)_C21H27N7O14P2 + glycolaldehyde_C2H4O2 <=> NADH_C21H29N7O14P2 + glycolate_C2H4O3 in the cytosol. glycolaldehyde:NAD+ oxidoreductase (EC 1.2.1.3), encoded by (((((Pc06g00180 or Pc12g13660) or Pc14g01040) or Pc14g01080) or Pc16g05830) or Pc20g02350) or Pc21g22810.
- NAD(+)_C21H27N7O14P2 + methanol_CH4O <=> formaldehyde_CH2O + NADH_C21H29N7O14P2 in the cytosol. NAD-dependent alcohol dehydrogenase (EC 1.1.1.1), encoded by ((((((((Pc21g09020 or Pc12g07100) or Pc21g22820) or Pc12g13440) or Pc16g03140) or Pc22g24580) or Pc22g13390) or Pc13g07960) or Pc12g10630) or Pc12g06930.
- H2O_H2O + acetaldehyde_C2H4O + NAD(+)_C21H27N7O14P2 => NADH_C21H29N7O14P2 + acetate_C2H4O2 in the cytosol. acetaldehyde:NAD+ oxidoreductase (EC 1.2.1.3), encoded by (((((Pc06g00180 or Pc12g13660) or Pc14g01040) or Pc14g01080) or Pc16g05830) or Pc20g02350) or Pc21g22810.
- (S)-malate_C4H6O5 + NAD(+)_C21H27N7O14P2 => pyruvate_C3H4O3 + NADH_C21H29N7O14P2 + CO2_CO2 in the cytosol. (S)-malate:NAD+ oxidoreductase (decarboxylating) (EC 1.1.1.38), encoded by Pc21g20250.
- H2O_H2O + pyruvate_C3H4O3 + ATP_C10H16N5O13P3 + CO2_CO2 => phosphate_H3O4P + ADP_C10H15N5O10P2 + oxaloacetate_C4H4O5 in the cytosol. pyruvate:carbon-dioxide ligase (ADP-forming) (EC 6.4.1.1), encoded by Pc13g07230.
- pyruvate_C3H4O3 => acetaldehyde_C2H4O + CO2_CO2 in the cytosol. pyruvate carboxy-lyase (acetaldehyde-forming) (EC 4.1.1.1), encoded by ((Pc13g09300 or Pc16g13320) or Pc18g01490) or Pc13g12760.
- H2O_H2O + acetaldehyde_C2H4O + NADP(+)_C21H28N7O17P3 => NADPH_C21H30N7O17P3 + acetate_C2H4O2 in the cytosol. acetaldehyde:NADP+ oxidoreductase (EC 1.2.1.5), encoded by Pc22g03630.
- (S)-lactate_C3H6O3 + NAD(+)_C21H27N7O14P2 => pyruvate_C3H4O3 + NADH_C21H29N7O14P2 in the cytosol. (S)-lactate:NAD+ oxidoreductase (EC 1.1.1.27), encoded by Pc22g18220.
- (S)-malate_C4H6O5 + NADP(+)_C21H28N7O17P3 => pyruvate_C3H4O3 + NADPH_C21H30N7O17P3 + CO2_CO2 in the cytosol. (S)-malate:NADP+ oxidoreductase(oxaloacetate-decarboxylating) (EC 1.1.1.40), encoded by Pc21g20250.
- H2O_H2O + (R)-S-lactoylglutathione_C13H21N3O8S => (R)-lactate_C3H6O3 + glutathione_C10H17N3O6S in the cytosol. (R)-S-lactoylglutathione hydrolase (EC 3.1.2.6), encoded by Pc21g08590 or Pc16g05570.
- glycerone phosphate_C3H7O6P => phosphate_H3O4P + methylglyoxal_C3H4O2 in the cytosol. glycerone-phosphate phosphate-lyase (methylglyoxal-forming) (or spontaneous conversion) (EC 4.2.3.3), no gene assigned.
- 2 ferricytochrome c_C42H44FeN8O8S2R4 + (S)-lactate_C3H6O3 => 2 ferrocytochrome c_C42H44FeN8O8S2R4 + pyruvate_C3H4O3 in the mitochondria. (S)-lactate:ferricytochrome-c 2-oxidoreductase (EC 1.1.2.3), encoded by Pc12g14280 or Pc12g13290.
- (R)-lactate_C3H6O3 + NAD(+)_C21H27N7O14P2 <=> NADH_C21H29N7O14P2 + pyruvate_C3H4O3 in the peroxisome. (R)-lactate:NAD+ oxidoreductase (EC 1.1.1.28), encoded by Pc21g23650.

Genes: Pc06g00180, Pc12g13660, Pc14g01040, Pc14g01080, Pc16g05830, Pc20g02350, Pc21g22810, Pc22g24860, Pc13g09300, Pc16g13320, Pc18g01490, Pc13g12760, Pc13g04510, Pc21g20250, Pc12g03130, Pc21g09020, Pc12g07100, Pc21g22820, Pc12g13440, Pc16g03140, Pc22g24580, Pc22g13390, Pc13g07960, Pc12g10630, Pc12g06930, Pc22g03630, Pc12g09820, Pc21g08590, Pc16g05570, Pc13g07230, Pc21g11530, Pc12g14280, Pc12g13290, Pc22g18220, Pc21g23650, Pc18g00650, Pc21g20670, Pc22g20490